Organism: Homo sapiens

Complexes listed under this subunit:
1. [this subunit] x2 [PDB; PDB:1gy5]

Subunit: NUTF2